Reaction: zeta-Carotene <-> Hydrogen + Neurosporene (SABIO-RK)

Rhodobacter capsulatus: phytoene desaturase (neurosporene-forming) (EC 1.3.99.28), crtI (P17054). Source: Purification in an active state and properties of the 3-step phytoene desaturase from Rhodobacter capsulatus overexpressed in Escherichia coli (PMID 8830054).
  zeta-Carotene => Hydrogen + Neurosporene; cofactor FAD; rate law Michaelis-Menten; recombinant; pH 8, 30 °C; concentration(FAD) 0.0005 M, concentration(unknown compound) 0.53 mg/ml, Km(zeta-Carotene) 1.66e-05 M, Vmax 2.389e-11 mol s^-1 g^-1